CD44 plays a role in the uptake of iron during EMT in colorectal cancer cells
Crossroads of Iron Metabolism and Inflammation in Colorectal Carcinogenesis: Molecular Mechanisms and Therapeutic Perspectives. Nahid Ahmadi, et al. Genes (Basel). 2025 Oct;16(10). PMC12563425, F2

CD44 plays a role in the uptake of iron during EMT in colorectal cancer cells. TF-TfR1 is the mechanism by which epithelial phenotype colorectal cancer cells import iron. Intracellular iron and TfR1 form a negative feedback loop that limits the TF-TfR1 pathway, meaning that mesenchymal phenotype CRC cells require more iron. The absorption of iron by CRC cells through a glycan-Fe (III)-CD44-mediated process can enhance mitochondrial function and the generation of α-ketoglutaric acid (α-KG). The activity of the plant homeodomain finger protein 8 demethylase is enhanced by an increase in α-KG in conjunction with ferrous iron. In the end, this leads to the expression of genes related to EMT, such as CD44 [20]. Reproduced via Biorender from Ref. [20] with permission under a Creative Commons Attribution License (CC-BY), copyright the authors

Text mining of the figure suggests these Homo sapiens genes: TF, CD44, CD109, VIM, FN1, STAT3, PHF8
